Pathway figure: New Fast Acting Glucagon for Recovery from Hypoglycemia, a Life-Threatening Situation: Nasal Powder and Injected Stable Solutions
Paper: New Fast Acting Glucagon for Recovery from Hypoglycemia, a Life-Threatening Situation: Nasal Powder and Injected Stable Solutions. Lucia La Sala, et al. Int J Mol Sci. 2021 Oct;22(19):10643. PMC8508740, F1
Text mining of the figure suggests these Homo sapiens genes: CAT, PYGB, PIGA

Caption: Depiction of glucagon signalling. The glucagon signaling pathway promotes glycogenolysis and gluconeogenesis, resulting in a significant increase in blood glucose. Glucagon (red ball) binds to G protein-coupled receptor (GPCR) and provides a conformational status that activates G proteins. (A) The heterotrimeric G-proteins with α, β, and γ subunits, interact with the receptor, and replace the GDP molecule (to the α subunit) with a GTP molecule. Thus, α subunit leaves the β and γ subunits, and specifically activates adenylate cyclase. The latter catalyzes the conversion of ATP to cAMP (cyclic Adenosine Mono Phosphate), which binds to protein kinase A (PKA). PKA, a cAMP-dependent protein kinase, phosphorylate a single serine residue of the bifunctional polypeptide chain containing both the enzymes fructose 2,6-bisphosphatase and phosphofructokinase-2. This regulates the reaction catalyzing fructose 2,6-bisphosphate (a potent activator of phosphofructokinase-1, the enzyme that is the primary regulatory step of glycolysis) by slowing the rate of its formation, thereby inhibiting the flux of the glycolysis pathway and allowing gluconeogenesis to predominate. The inactive form of glycogen phosphorylase b (PYG b) undergoes phosphorylation, allowing it to convert into the active form, phosphorylase a (PYG a), which releases glucose 1-phosphate from glycogen polymers. (B) The binding with a subunit Gq leads to activation of the phospholipase-C (PLC)-inositol 3 phosphate (I3P) pathway, inducing the release of Ca++.
